EC 7.2.2.13: Na+/K+-exchanging ATPase (BRENDA) (part 11 of 12)
Reaction: ATP + H2O + Na+[side 1] + K+[side 2] = ADP + phosphate + Na+[side 2] + K+[side 1]

Molecular weight:
- 100000 Da (alpha1 subunit, SDS-PAGE, silver staining); Rattus norvegicus [Yuan 2005]
- 100000 Da (x * 100000, alpha-subunit, + x * 38000, beta-subunit, the ratio of alpha: beta is 1:1); Mammalia [Skou 1988]
- 108000 Da (x * 108000, alpha subunit, SDS-PAGE); Macrobrachium rosenbergii [Franca 2013]
- 110000 Da (1 * 110000 + 1 * 45000, alpha2 + beta1); Bos taurus [Ghosh 2009]
- 110000 Da (SDS PAGE, Western blot); Lithobates catesbeianus [Morrill 2005]
- 110000 Da (alpha subunit); Rhinella marina [Capendeguy 2005]
- 110000 Da (alpha subunit, 110-113kDa); Rattus norvegicus [Kreydiyyeh 2006]
- 110000 Da (x * 110000, alpha subunit, SDS-PAGE); Xiphopenaeus kroyeri [Leone 2015]
- 110000 Da (x * 110000, subunit alpha, calculated from amino acid sequence); Electrophorus electricus [Ching 2015]
- 111817 Da (x * 111817, calculated from nucleotide sequence); Schistosoma mansoni [Skelly 2001]
- 112000 Da (1 * 112000 + 1 * 35000-60000); Bos taurus [Thundathil 2012]
- 112000 Da (alpha subunit); Mammalia [Martin 2005]
- 113000 Da (x * 113000, alpha subunit, calculated from amino acid sequence); Monopterus albus [Chen 2013]
- 115000 Da (x * 115000, alpha3 isoform, SDS-PAGE); Bos taurus [Hickey 2012]
- 155000 Da (non-denaturing PAGE); Bos taurus [Ghosh 2009]
- 250000-300000 Da (radiation inactivation , gel filtration); Mammalia [Robinson 1979]
- 35000 Da (beta subunit); Mammalia [Martin 2005]
- 35000 Da (beta subunit, glycoprotein, 35-55kDa); Rattus norvegicus [Kreydiyyeh 2006]
- 379000 Da (equilibrium sedimentation); shark [Skou 1988]
- 38000 Da (x * 100000, alpha-subunit, + x * 38000, beta-subunit, the ratio of alpha: beta is 1:1); Mammalia [Skou 1988]
- 380000 Da (equilibrium centrifugation); Mammalia [Robinson 1979]
- 45000 Da (1 * 110000 + 1 * 45000, alpha2 + beta1); Bos taurus [Ghosh 2009]
- 55000 Da (glycosylated beta subunit); Rhinella marina [Capendeguy 2005]
- 60000 Da (beta1 subunit, SDS-PAGE, silver staining); Rattus norvegicus [Yuan 2005]
- 7000 Da (gamma subunit: 6500-7500 Da, identified in kidney tissue); Mammalia [Martin 2005]
- 84000 Da (x * 84000, alpha1 isoform, SDS-PAGE); Bos taurus [Hickey 2012]

pH optimum:
- 7 (assay at); Homo sapiens [Takada 2009]
- 7-7.4 (assay at); Sus scrofa [Ochiai 2009]
- 7.2 (activity assay); Homo sapiens, Sus scrofa [Liang 2006]
- 7.2 (assay at); Oryctolagus cuniculus [Gramigni 2009]
- 7.2 (storage solution for isolated cells); Canis lupus familiaris [Gao 2005]
- 7.4 (activity assay); Rattus norvegicus [Kreydiyyeh 2006, Periyasamy 2005]
- 7.4 (assay at); Oryctolagus cuniculus, Rattus norvegicus, Homo sapiens, Cavia porcellus [Humphrey 2002, Benziane 2009, Liu 2009, Potter 2009, Garcia 2010, Nguyen 2009]
- 7.4 (assay condition); Rattus norvegicus [Petrushanko 2006]
- 7.4 (myocytes in the experimental chamber for measurement of Na+-K+ pump current); Cavia porcellus, Rattus norvegicus [Lee 2005, Peluffo 2004b]
- 7.4 (optimal assay condition); Trematomus bernacchii, Notothenia angustata [Guynn 2002]
- 7.5 (in presence of 10 mM NaCl and 30 mM KCl); Bombyx mori [Homareda 2010]
- 7.5 (optimal assay condition); Sparus aurata [Almansa 2001]
- 7.8 (assay at); Sus scrofa, Homo sapiens [Chen 2010, Piacente 2009]

pH range:
- 6.4-7.8 (variation of extracelluar pH for measurements of Na+-K+ pump activity); Rattus norvegicus [Kim Moon 2005]
- 7 (more than 90% of maximal activity); Bombyx mori [Homareda 2010]

Temperature optimum:
- comparison of temperature sensitivity of the endogenous pump current of Na+/K+-ATPase in Antarctic Pareledone sp. and temperate Octopus bimaculatus. The voltage dependence of the pumps is equivalent. At room temperature the maximum turnover rate of the Antarctic pump is 25% higher than that of the temperate pump. In addition, the Antarctic pump exhibits a lower temperature sensitivity, leading to significantly higher relative activity at lower temperatures; Pareledone sp., Octopus bimaculatus [Galarza-Munoz 2011]
- 22 °C (assay at room temperature); Sus scrofa [Chen 2010]
- 23 °C (myocytes in superfusion chamber); Rattus norvegicus [Peluffo 2004a]
- 24 °C (assay at); Oryctolagus cuniculus [Humphrey 2002]
- 25 °C (room temperature, activity assay); Homo sapiens, Sus scrofa [Liang 2006]
- 30 °C (assay at); Homo sapiens [Potter 2009]
- 32 °C (cells in temperature-controlled Lucite bath for patch-clamp experiments); Canis lupus familiaris [Gao 2005]
- 35 °C; Bombyx mori [Homareda 2010]
- 35 °C (optimal assay condition); Sparus aurata [Almansa 2001]
- 37 °C (activity assay); Rattus norvegicus [Kreydiyyeh 2006]
- 37 °C (assay at); Rattus norvegicus, Sus scrofa, Homo sapiens, Oryctolagus cuniculus, Cavia porcellus [Benziane 2009, Ochiai 2009, Takada 2009, Gramigni 2009, Liu 2009, Piacente 2009, Bruening 2009, Garcia 2010, Nguyen 2009]
- 37 °C (assay condition); Rattus norvegicus [Petrushanko 2006]
- 37 °C (assay conditions); Rattus norvegicus [Kim Moon 2005]
- 37 °C (myocytes in the experimental chamber for measurement of Na+-K+ pump current); Cavia porcellus, Rattus norvegicus [Lee 2005, Peluffo 2004b]
- 4 °C (optimal assay condition); Trematomus bernacchii, Notothenia angustata [Guynn 2002]

pI:
- 4.9; Schistosoma mansoni [Skelly 2001]

Stability:
- EDTA and histidine stabilize the E2 enzyme conformation; Oryctolagus cuniculus [Clarke 2003, Humphrey 2002]
- inactivated by freezing at -20-25°C in imidazole-EDTA without cryoprotectants; Sus scrofa, Oryctolagus cuniculus, Ovis aries, Canis lupus familiaris [Jorgensen 1988]

Storage:
- -20°C, microsomal fraction, after 2 months no loss in activity; Macrobrachium olfersii [Furriel 2001]

Crystal structure:
- 4.6 A resolution crystal structure in its phosphorylated form stabilized by high affinity binding of ouabain. Ouabain binds to a site formed at transmembrane segments alphaM1-alphaM6, plugging the ion pathway from the extracellular side. The A domain has rotated in response to phosphorylation and alphaM1-2 move towards the ouabain molecule, providing for high affinity interactions and closing the ion pathway from the extracellular side; Sus scrofa [Yatime 2011]
- E2P enzyme form in complex with inhibitors, hanging drop vapor diffusion method, using 17% (w/v) PEG 2000 monomethyl ether, 10% (v/v) glycerol, 220 mM MgCl2,100 mM KCl, 100 mM MES (titrated with KOH, pH 6.2), 5% (v/v) 2-methyl-2,4-pentanediol, and 6% (v/v) Jeffamine M-600 (titrated with KOH, pH 6.2); Sus scrofa [Laursen 2015]
- enzyme with bound Na+, ADP and aluminium fluoride, a stable phosphate analogue, with and without oligomycin, vapor diffusion method; Sus scrofa [Kanai 2013]
- in complex with beryllium fluoride, ouabain, and Mg2+, hanging drop vapor diffusion method, using 14% (w/v) PEG 3350, 100 mM MOPS/N-methyl-d-glucamine pH 7.0, 210 mM MgCl2, 25mM 2-mercaptoethanol; Bos taurus [Gregersen 2016]
- Na+,K+-ATPase with bound inhibitor ouabain fixed in a state analogous to E2-2K+Pi with a stable phosphate analog MgF4 2-, usage of the crystallization buffer containing 25% glycerol w/v, 5% v/v MPD, 100 mM potassium acetate, 10 mM KCl, 4 mM MgCl2, 4 mM KF, 0.1 mM EGTA, 10 mM glutathione, 0.002 mg/mL 2,6-di-t-butyl-p-cresol, 20 mM MES-Tris, pH 7.0, and 40% w/v PEG 3000, soaking of the crystals in a buffer containing 20 mM ouabain for 5 h, X-ray diffraction structure determination and analysis at 2.8 A resolution; Squalus acanthias [Ogawa 2009]
- purified native enzyme, X-ray diffraction structure determination and analysis at 2.0-3.0 A resolution, molecular replacement, the NKA monomer is divided into four separate domain masks; Sus scrofa [Pedersen 2010]
- refinement to 9-11 A; Mammalia [Martin 2005]
- strucutural modeling of enzyme. Residue F785 participates in a hydrophobic network between three transmembrane segments. Residue T618 is located in the cytoplasmic part of the molecule near the catalyitc site; Homo sapiens [Rodacker 2006]
- two-stage model of interaction between cardiac transmembrane protein phospholemman and the Na+/K+-ATPase involving phospholemman-ATPase interaction and subsequent formation of an unstable phospholemman trimer, which readily interacts with surrounding ATPase molecules; Homo sapiens [Beevers 2007]

Cloning:
- alpha-subunit H1-H2 region; Manduca sexta, Anopheles stephensi, Anopheles gambiae, Anopheles arabiensis, Zeugodacus cucumis, Bactrocera correcta [Emery 1995]
- alpha-subunit, expression in Escherichia coli; Rattus norvegicus [Schneider 1988]
- cloning of a ATPase alpha subunit; Schistosoma mansoni [Skelly 2001]
- expressed in COS-1 cells; Rattus norvegicus [Holm 2015]
- expressed in HEK-293 cells; Ovis aries [Galva 2012]
- expressed in HeLa cells; Ovis aries [Peluffo 2000]
- expressed in Xenopus laevis oocyten; Ovis aries [Duerr 2009]
- expressed in Xenopus oocyten; Ovis aries [Duerr 2009]
- expression in COS cells and LLC-PK1 cells; Rattus norvegicus [Kimura 2007]
- expression in HeLa cells; Rattus norvegicus [Segall 2001]
- expression in Pichia pastoris, with human transmembrane protein phospholemman; Sus scrofa [Lifshitz 2006]
- expression in Xenopus laevis; Ovis aries, Xenopus laevis, Pareledone sp., Octopus bimaculatus [Dempski 2008, Reyes 2006, Galarza-Munoz 2011]
- expression in Xenopus laevis oocyte; Rhinella marina [Horisberger 2004]
- expression in Xenopus oocytes; Homo sapiens [Crambert 2000]
- expression of alpha subunit in HeLa cell, with rat transmembrane protein phospholemman; Rattus norvegicus [Lifshitz 2006]
- expression of His-tagged enzyme in HEK-293 cells; Rattus norvegicus [Benziane 2009]
- expression of subunit alpha 1 in Saccharomyces cerevisiae together with dog subunit beta1; Ovis aries [Su 2004]
- GST-tagged ATP1a1-M4M5 is expressed in Escherichia coli BL21-codon plus (DE3) RILP cells; Mus musculus [Booth 2014]
- in pSD5 vector, expression of proteins in Xenopus laevis oocytes; Rhinella marina [Horisberger 2004, Capendeguy 2005]

Purification:
- glutathione Sepharose column chromatography, and gel filtration; Mus musculus [Booth 2014]
- native enzyme from kidney cortex, recombinant His-tagged enzyme from HEK-293 cells by nickel affinity chromatography; Rattus norvegicus [Benziane 2009]
- native enzyme partially from brain and kidney; Cavia porcellus [Garcia 2010]
- recombinant alpha/beta subunits in complex with phospholemman; Sus scrofa [Lifshitz 2006]
- reconstitution with phospholipid dioleoyl-phosphatidylcholine; Bos taurus [Ghosh 2009]
- SDS treatment followed by isopycniczonal centrifugation; Sus scrofa [Kanai 2013]
- treatment of membranes by KCl leaves the enzyme intact, while Na2CO3 is inactivating; Rattus norvegicus [Liu 2006]

Application:
- medicine (analysis of mutations F785L and T618M associated with familial rapid-onset dystonia parkinsonism); Homo sapiens [Rodacker 2006]
- medicine (in induced hyperthyroidism, Na+K+-ATPase activity is significantly decreased, whereas acetylcholinesterase activity is increased in the hippocampus. Na+K+-ATPase activity of the frontal cortex remains unchanged in hyperthyroidism. In hypothyroid rat, Na+K+-ATPase activity is significanlty decreased in both the frontal cortex and the hippocampus, whereas acetylcholinesterase activity is decreased in the frontal cortex and increased in the hippocampus. Mg2+-ATPase activity remains unchanged in both hyper- and hypothyroid rat brain); Rattus norvegicus [Carageorgiou 2007]
- medicine (in the aging kidney, quantitative changes in axial distribution of Na+-K+-ATPase occur at the level of gene expression, protein abundance, and activity in the nephrons. The animals maintain Na/K balance, however with a steady state elevated serum K+); Rattus norvegicus [Scherzer 2015]
- medicine (neonatal hypothyroidism results in a generalized decrease in Vmax with ATP, Na+, K+ and Mg2+ together with an increase in the Km value for ATP, appearance of a low affinity component for Na+ and allosteric characteristic for the Mg2+-dependent activity at high concentrations of Mg2+); Rattus norvegicus [Billimoria 2006]
- medicine (study on enzyme isoforms in muscle in three consecutive days of exercise followed by 3 days of recovery. Increases in subunit isoforms alpha1, alpha2, alpha3 by 46%, 42%, and 31% are observed at recovery day 1, respectively. Subunit isoforms beta1 and beta2 increase by 19% and 28% at recovery day 1, whereas isoform beta3 increase by 18% at recovery day 2. with exception of isoforms alpha 2 and alpha 3, the increases persisted at recovery day 3. The increases in subunit expression are not accompanied by increases in the maximal catalytic activity); Homo sapiens [Green 2008]
- medicine (the positive inotropic effect produced by Na+/K+-ATPase inhibition is used for the treatment of heart failure); Mus musculus, Rattus norvegicus, Felis catus [Sapia 2010]

Names used:
- (Na+, K+)-ATPase; Rattus norvegicus, Macrobrachium rosenbergii, Macrobrachium amazonicum, Cardisoma guanhumi [Nguyen 2009, Franca 2013, Fabri 2019, Farias 2017, Lucena 2017]
- (Na+, K+)-dependent ATPase; Rattus norvegicus [Nguyen 2009]
- alpha2Na+/K+-ATPase (subunit); Danio rerio [Doganli 2012]
- ATP1a1 (subunit of Na+,K+-ATPase isoform 1); Mus musculus [Booth 2014]
- atp1a1a; Danio rerio [Langenbacher 2012]
- ATPalpha (catalytic subunit); Drosophila melanogaster [Roy 2013]
- EC 3.6.1.37 (formerly); Callinectes danae [Silva 2008]
- Na pump; Ovis aries, Drosophila melanogaster [Galva 2012, Roy 2013]
- Na(+)-K(+)-exchanging ATPase; Mammalia [Martin 2005]
- Na+ pump; Homo sapiens [Musch 2008]
- Na+, K+ -ATPase; Homo sapiens [Yang 2014]
- Na+, K+-ATPase; Sus scrofa, Homo sapiens, Rattus norvegicus, Xiphopenaeus kroyeri, Oreochromis niloticus [Ochiai 2009, Feng 2011, Xie 2010, Bruening 2009, Nguyen 2009, Leone 2015, Qiang 2013, Wu 2018, Ramalho 2018]
- Na+,K+ pump alpha1-, alpha2-, beta1-, beta2-subunits; Homo sapiens [Nordsborg 2008]
- Na+,K+-adenosine triphosphatase; Mammalia [Martin 2005]
- Na+,K+-ATPase; Mus musculus, Rhinella marina, Mammalia, Sus scrofa, Rattus norvegicus, Oryctolagus cuniculus, Squalus acanthias, Solea senegalensis, Ovis aries, Danio rerio, Electrophorus electricus, Gallus gallus, Bos taurus [Wang Xue 2005, Capendeguy 2005, Martin 2005, Pedersen 2010, Ribeiro 2009, Lima 2009, Gramigni 2009, Ogawa 2009, Panin 2014, Armesto 2015, Holm 2015, Galva 2012, Doganli 2012, Petrovic 2013, Berret 2013, Sibarov 2012, Kanai 2013, Ching 2015, Oliveira 2015, Booth 2014, Laursen 2015, Gregersen 2016]
- Na+,K+-pump; Mus musculus, Mammalia [Wang Xue 2005, Martin 2005]
- Na+-K+ ATPase; Rattus norvegicus, Oryctolagus cuniculus, Homo sapiens [Kreydiyyeh 2006, William 2005, Liu 2009]

References:
[Emery 1995] Emery, A.M.; Ready, P.D.; Billingsley, P.F.; Djamgoz, M.B.A. A single isoform of the Na+/K+-ATPase alpha-subunit in diptera: evidence from characterization of the first extracellular domain (1995), Insect Mol. Biol., 4, 179-192.
[Peluffo 2000] Peluffo, R.D.; Arguello, J.M.; Berlin, J.R. The role of Na,K-ATPase alpha subunit serine 775 and glutamate 779 in determining the extracellular K+ and membrane potential-dependent properties of the Na,K-pump (2000), J. Gen. Physiol., 116, 47-59.
[Crambert 2000] Crambert, G.; Hasler, U.; Beggah, A.T.; Yu, C.; Modyanov, N.N.; Horisberger, J.D.; Lelievre, L.; Geering, K. Transport and pharmacological properties of nine different human Na,K-ATPase isoenzymes (2000), J. Biol. Chem., 275, 1976-1986.
[Robinson 1979] Robinson, J.D.; Flashner, M.S. The (Na+ + K+)-activated ATPase. Enzymic and transport properties (1979), Biochim. Biophys. Acta, 549, 145-176.
[Schneider 1988] Schneider, J.W.; Mercer, R.W.; Benz, E.J.; Levenson, R. Molecular cloning of Na+,K+-ATPase alpha subunit gene using antibody probes (1988), Methods Enzymol., 156, 379-392.
[Jorgensen 1988] Jorgensen, P.L. Purification of Na+,K+-ATPase: enzyme sources, preparative problems, and preparation from mammalian kidney (1988), Methods Enzymol., 156, 29-43.
[Skou 1988] Skou, J.C. Overview: the Na,K-pump (1988), Methods Enzymol., 156, 1-25.
[Clarke 2003] Clarke, R.J.; Humphrey, P.A.; Lupfert, C.; Apell, H.J.; Cornelius, F. Kinetic investigations of the mechanism of the rate-determining step of the Na+,K+-ATPase pump cycle (2003), Ann. N. Y. Acad. Sci., 986, 159-162.
[Humphrey 2002] Humphrey, P.A.; Lupfert, C.; Apell, H.J.; Cornelius, F.; Clarke, R.J. Mechanism of the rate-determining step of the Na(+),K(+)-ATPase pump cycle (2002), Biochemistry, 41, 9496-9507.
[Su 2004] Su, P.; Scheiner-Bobis, G. Lys691 and Asp714 of the Na+/K+-ATPase a subunit are essential for phosphorylation, dephosphorylation, and enzyme turnover (2004), Biochemistry, 43, 4731-4740.
[Furriel 2001] Furriel, R.P.; McNamara, J.C.; Leone, F.A. Nitrophenylphosphate as a tool to characterize gill Na(+), K(+)-ATPase activity in hyperregulating Crustacea (2001), Comp. Biochem. Physiol. A, 130, 665-676.
[Guynn 2002] Guynn, S.; Dowd, F.; Petzel, D. Characterization of gill Na/K-ATPase activity and ouabain binding in Antarctic and New Zealand nototheniid fishes (2002), Comp. Biochem. Physiol. A, 131, 363-374.
[Segall 2001] Segall, L.; Daly, S.E.; Blostein, R. Mechanistic basis for kinetic differences between the rat alpha 1, alpha 2, and alpha 3 isoforms of the Na,K-ATPase (2001), J. Biol. Chem., 276, 31535-31541.
[Horisberger 2004] Horisberger, J.D.; Kharoubi-Hess, S.; Guennoun, S.; Michielin, O. The Fourth Transmembrane Segment of the Na,K-ATPase a Subunit: A systematic mutagenesis study (2004), J. Biol. Chem., 279, 29542-29550.
[Almansa 2001] Almansa, E.; Sanchez, J.J.; Cozzi, S.; Casariego, M.; Cejas, J.; Diaz, M. Segmental heterogeneity in the biochemical properties of the Na+-K+-ATPase along the intestine of the gilthead seabream (Sparus aurata L.) (2001), J. Comp. Physiol. B, 171, 557-567.
[Skelly 2001] Skelly, P.J.; Dougan, P.M.; Maule, A.; Day, T.A.; Shoemaker, C.B. Cloning and characterization of a muscle isoform of a Na,K-ATPase alpha subunit (SNaK1) from Schistosoma mansoni (2001), Parasitology, 123, 277-284.
[Kim Moon 2005] Kim Moon, Y.; Liang Guo, H.; Kim Ji, A.; Park Seong, H.; Hah Jong, S.; Suh Suk, H. Contribution of Na+-K+ pump and KIR currents to extracellular pH-dependent changes of contractility in rat superior mesenteric artery (2005), Am. J. Physiol., 289, H792-800.
[Petrushanko 2006] Petrushanko, I.; Bogdanov, N.; Bulygina, E.; Grenacher, B.; Leinsoo, T.; Boldyrev, A.; Gassmann, M.; Bogdanova, A. Na-K-ATPase in rat cerebellar granule cells is redox sensitive (2006), Am. J. Physiol. Regul. Integr. Comp. Physiol., 290, R916-925.
[Peluffo 2004a] Peluffo, R.D. Effect of ADP on Na(+)-Na(+) exchange reaction kinetics of Na,K-ATPase (2004), Biophys. J., 87, 883-898.
[Gao 2005] Gao, J.; Wang, W.; Cohen, I.S.; Mathias, R.T. Transmural gradients in Na/K pump activity and [Na+]I in canine ventricle (2005), Biophys. J., 89, 1700-1709.
[Kreydiyyeh 2006] Kreydiyyeh, S.I.; Markossian, S. Tumor necrosis factor alpha down-regulates the Na+-K+ ATPase and the Na+-K+2Cl- cotransporter in the kidney cortex and medulla (2006), Cytokine, 33, 138-144.
[Liang 2006] Liang, M.; Cai, T.; Tian, J.; Qu, W.; Xie, Z.J. Functional characterization of Src-interacting Na/K-ATPase using RNA interference assay (2006), J. Biol. Chem., 281, 19709-19719.
[Wang Xue 2005] Wang Xue, Q.; Yu Shan, P. Novel regulation of Na, K-ATPase by Src tyrosine kinases in cortical neurons (2005), J. Neurochem., 93, 1515-1523.
[Lee 2005] Lee, S.Y.; Lee, C.O. Inhibition of Na+-K+ pump and L-type Ca2+ channel by glibenclamide in guinea pig ventricular myocytes (2005), J. Pharmacol. Exp. Ther., 312, 61-68.
[Peluffo 2004b] Peluffo, R.D.; Hara, Y.; Berlin, J.R. Quaternary organic amines inhibit Na,K pump current in a voltage-dependent manner: direct evidence of an extracellular access channel in the Na,K-ATPase (2004), J. Gen. Physiol., 123, 249-263.
[Capendeguy 2005] Capendeguy, O.; Horisberger, J.D. The role of the third extracellular loop of the Na+,K+-ATPase alpha subunit in a luminal gating mechanism (2005), J. Physiol., 565, 207-218.
[William 2005] William, M.; Vien, J.; Hamilton, E.; Garcia, A.; Bundgaard, H.; Clarke Ronald, J.; Rasmussen Helge, H. The nitric oxide donor sodium nitroprusside stimulates the Na+-K+ pump in isolated rabbit cardiac myocytes (2005), J. Physiol., 565, 815-825.
[Periyasamy 2005] Periyasamy, S.M.; Liu, J.; Tanta, F.; Kabak, B.; Wakefield, B.; Malhotra, D.; Kennedy, D.J.; Nadoor, A.; Fedorova, O.V.; Gunning, W.; Xie, Z.; Bagrov, A.Y.; Shapiro, J.I. Salt loading induces redistribution of the plasmalemmal Na/K-ATPase in proximal tubule cells (2005), Kidney Int., 67, 1868-1877.
[Yuan 2005] Yuan, Z.; Cai, T.; Tian, J.; Ivanov, A.V.; Giovannucci, D.R.; Xie, Z. Na/K-ATPase tethers phospholipase C and IP3 receptor into a calcium-regulatory complex (2005), Mol. Biol. Cell, 16, 4034-4045.
[Martin 2005] Martin, D.W. Structure-function relationships in the Na+,K+-pump (2005), Semin. Nephrol., 25, 282-291.
[Morrill 2005] Morrill, G.A.; Erlichman, J.; Gutierrez-Juarez, R.; Kostellow, A.B. The steroid-binding subunit of the Na/K-ATPase as a progesterone receptor on the amphibian oocyte plasma membrane (2005), Steroids, 70, 933-945.
[Liu 2006] Liu, L.; Askari, A. Beta-subunit of cardiac Na+-K+-ATPase dictates the concentration of the functional enzyme in caveolae (2006), Am. J. Physiol. Cell Physiol., 291, C569-C578.
[Green 2008] Green, H.J.; Duhamel, T.A.; Stewart, R.D.; Tupling, A.R.; Ouyang, J. Dissociation between changes in muscle Na+-K+-ATPase isoform abundance and activity with consecutive days of exercise and recovery (2008), Am. J. Physiol. Endocrinol. Metab., 294, E761-E767.
[Dempski 2008] Dempski, R.E.; Lustig, J.; Friedrich, T.; Bamberg, E. Structural arrangement and conformational dynamics of the gamma subunit of the Na+/K+-ATPase (2008), Biochemistry, 47, 257-266.
[Billimoria 2006] Billimoria, F.R.; Dave, B.N.; Katyare, S.S. Neonatal hypothyroidism alters the kinetic properties of Na+, K+-ATPase in synaptic plasma membranes from rat brain (2006), Brain Res. Bull., 70, 55-61.
[Lifshitz 2006] Lifshitz, Y.; Lindzen, M.; Garty, H.; Karlish, S.J. Functional interactions of phospholemman (PLM) (FXYD1) with Na+,K+-ATPase. Purification of alpha1/beta1/PLM complexes expressed in Pichia pastoris (2006), J. Biol. Chem., 281, 15790-15799.
[Rodacker 2006] Rodacker, V.; Toustrup-Jensen, M.; Vilsen, B. Mutations Phe785Leu and Thr618Met in Na+,K+-ATPase, associated with familial rapid-onset dystonia parkinsonism, interfere with Na+ interaction by distinct mechanisms (2006), J. Biol. Chem., 281, 18539-18548.
[Beevers 2007] Beevers, A.J.; Kukol, A. Phospholemman transmembrane structure reveals potential interactions with Na+/K+-ATPase (2007), J. Biol. Chem., 282, 32742-32748.
[Carageorgiou 2007] Carageorgiou, H.; Pantos, C.; Zarros, A.; Stolakis, V.; Mourouzis, I.; Cokkinos, D.; Tsakiris, S. Changes in acetylcholinesterase, Na+,K+-ATPase, and Mg2+-ATPase activities in the frontal cortex and the hippocampus of hyper- and hypothyroid adult rats (2007), Metab. Clin. Exp., 56, 1104-1110.
[Kimura 2007] Kimura, T.; Allen, P.B.; Nairn, A.C.; Caplan, M.J. Arrestins and spinophilin competitively regulate Na+,K+-ATPase trafficking through association with a large cytoplasmic loop of the Na+,K+-ATPase (2007), Mol. Biol. Cell, 18, 4508-4518.
[Reyes 2006] Reyes, N.; Gadsby, D.C. Ion permeation through the Na+,K+-ATPase (2006), Nature, 443, 470-474.
[Musch 2008] Musch, M.W.; Lucioni, A.; Chang, E.B. Aldosterone regulation of intestinal Na absorption involves SGK-mediated changes in NHE3 and Na+ pump activity (2008), Am. J. Physiol. Gastrointest. Liver Physiol., 295, G909-G919.
[Silva 2008] Silva, E.C.; Masui, D.C.; Furriel, R.P.; Mantelatto, F.L.; McNamara, J.C.; Barrabin, H.; Leone, F.A.; Scofano, H.M.; Fontes, C.F. Regulation by the exogenous polyamine spermidine of Na,K-ATPase activity from the gills of the euryhaline swimming crab Callinectes danae (Brachyura, Portunidae) (2008), Comp. Biochem. Physiol. B, 149, 622-629.
[Duerr 2009] Duerr, K.L.; Tavraz, N.N.; Dempski, R.E.; Bamberg, E.; Friedrich, T. Functional significance of E2 state stabilization by specific alpha/beta-subunit interactions of Na,K- and H,K-ATPase (2009), J. Biol. Chem., 284, 3842-3854.
[Nordsborg 2008] Nordsborg, N.; Ovesen, J.; Thomassen, M.; Zangenberg, M.; Jons, C.; Iaia, F.M.; Nielsen, J.J.; Bangsbo, J. Effect of dexamethasone on skeletal muscle Na+,K+ pump subunit specific expression and K+ homeostasis during exercise in humans (2008), J. Physiol., 586, 1447-1459.
[Ghosh 2009] Ghosh, B.; Chakraborti, T.; Kar, P.; Dey, K.; Chakraborti, S. Solubilization, purification, and reconstitution of alpha 2 beta 1 isozyme of Na+/K+ -ATPase from caveolae of pulmonary smooth muscle plasma membrane: comparative studies with DHPC, C12E8, and Triton X-100 (2009), Mol. Cell. Biochem., 323, 169-184.
[Pedersen 2010] Pedersen, B.P.; Morth, J.P.; Nissen, P. Structure determination using poorly diffracting membrane-protein crystals: the H+-ATPase and Na+,K+-ATPase case history (2010), Acta Crystallogr. Sect. D, 66, 309-313.
[Chen 2010] Chen, R.J.; Chung, T.Y.; Li, F.Y.; Yang, W.H.; Jinn, T.R.; Tzen, J.T. Steroid-like compounds in Chinese medicines promote blood circulation via inhibition of Na+/K+ -ATPase (2010), Acta Pharmacol. Sin., 31, 696-702.
[Benziane 2009] Benziane, B.; Bjoernholm, M.; Lantier, L.; Viollet, B.; Zierath, J.R.; Chibalin, A.V. AMP-activated protein kinase activator A-769662 is an inhibitor of the Na+-K+-ATPase (2009), Am. J. Physiol. Cell Physiol., 297, C1554-C1566.
[Ochiai 2009] Ochiai, H.; Takeda, K.; Soeda, S.; Tahara, Y.; Takenaka, H.; Abe, K.; Hayashi, Y.; Noguchi, S.; Inoue, M.; Schwarz, S.; Schwarz, W.; Kawamura, M. Epigallocatechin-3-gallate is an inhibitor of Na+, K+-ATPase by favoring the E1 conformation (2009), Biochem. Pharmacol., 78, 1069-1074.
[Takada 2009] Takada, Y.; Matsuo, K.; Ogura, H.; Bai, L.; Toki, A.; Wang, L.; Ando, M.; Kataoka, T. Odoroside A and ouabain inhibit Na+/K+-ATPase and prevent NF-kappaB-inducible protein expression by blocking Na+-dependent amino acid transport (2009), Biochem. Pharmacol., 78, 1157-1166.
[Ribeiro 2009] Ribeiro, C.A.; Leipnitz, G.; Amaral, A.U.; de Bortoli, G.; Seminotti, B.; Wajner, M. Creatine administration prevents Na+,K+-ATPase inhibition induced by intracerebroventricular administration of isovaleric acid in cerebral cortex of young rats (2009), Brain Res., 1262, 81-88.
[Lima 2009] Lima, F.D.; Oliveira, M.S.; Furian, A.F.; Souza, M.A.; Rambo, L.M.; Ribeiro, L.R.; Silva, L.F.; Retamoso, L.T.; Hoffmann, M.S.; Magni, D.V.; Pereira, L.; Fighera, M.R.; Mello, C.F.; Royes, L.F. Adaptation to oxidative challenge induced by chronic physical exercise prevents Na+,K+-ATPase activity inhibition after traumatic brain injury (2009), Brain Res., 1279, 147-155.
[Feng 2011] Feng, S.; Chen, W.; Cao, D.; Bian, J.; Gong, F.Y.; Cheng, W.; Cheng, S.; Xu, Q.; Hua, Z.C.; Yin, W. Involvement of Na+, K+-ATPase and its inhibitors in HuR-mediated cytokine mRNA stabilization in lung epithelial cells (2011), Cell. Mol. Life Sci., 68, 109-124.
[Gramigni 2009] Gramigni, E.; Tadini-Buoninsegni, F.; Bartolommei, G.; Santini, G.; Chelazzi, G.; Moncelli, M.R. Inhibitory effect of Pb2+ on the transport cycle of the Na+,K+-ATPase (2009), Chem. Res. Toxicol., 22, 1699-1704.
[Xie 2010] Xie, G.L.; Yan, H.; Lu, Z.F. Inhibition of glucocorticoid-induced changes of Na+, K+-ATPase in rat lens by a glucocorticoid receptor antagonist RU486 (2010), Exp. Eye Res., 91, 544-549.
[Liu 2009] Liu, Y.; Yang, J.; Ren, H.; He, D.; Pascua, A.; Armando, M.I.; Yang, C.; Zhou, L.; Felder, R.A.; Jose, P.A.; Zeng, C. Inhibitory effect of ETB receptor on Na+-K+ ATPase activity by extracellular Ca(2+) entry and Ca(2+) release from the endoplasmic reticulum in renal proximal tubule cells (2009), Hypertens. Res., 32, 846-852.
[Potter 2009] Potter, T.; Hauck, C.; Pocas, E.S.; Diedrichs, H.; Adam, C.; Reuter, H.; Wittwer, T.; Wahlers, T.; da Silva, A.J.; Costa, P.R.; Noel, F.; Mueller-Ehmsen, J. Inhibition of the alpha1beta1 isoform of the Na, K-ATPase by 8-methoxycoumestrol without positive inotropic effect in human myocardium - novel aspects of cardiac glycoside pharmacology (2009), J. Cardiovasc. Pharmacol., 54, 10-15.
[Sapia 2010] Sapia, L.; Palomeque, J.; Mattiazzi, A.; Petroff, M.V. Na+/K+-ATPase inhibition by ouabain induces CaMKII-dependent apoptosis in adult rat cardiac myocytes (2010), J. Mol. Cell. Cardiol., 49, 459-468.
[Piacente 2009] Piacente, S.; Masullo, M.; De Neve, N.; Dewelle, J.; Hamed, A.; Kiss, R.; Mijatovic, T. Cardenolides from Pergularia tomentosa display cytotoxic activity resulting from their potent inhibition of Na+/K+-ATPase (2009), J. Nat. Prod., 72, 1087-1091.
[Bruening 2009] Bruening, C.A.; Prigol, M.; Barancelli, D.A.; Nogueira, C.W.; Zeni, G. Disubstituted diaryl diselenides inhibit delta-ALA-D and Na+, K+-ATPase activities in rat brain homogenates in vitro (2009), Mol. Cell. Biochem., 332, 17-24.
[Garcia 2010] Garcia, D.G.; Amorim, L.M.; de Castro Faria, M.V.; Freire, A.S.; Santelli, R.E.; Da Fonseca, C.O.; Quirico-Santos, T.; Burth, P. The anticancer drug perillyl alcohol is a Na/K-ATPase inhibitor (2010), Mol. Cell. Biochem., 345, 29-34.
[Nguyen 2009] Nguyen, K.T.; Shin, J.W.; Rae, C.; Nanitsos, E.K.; Acosta, G.B.; Pow, D.V.; Buljan, V.; Bennett, M.R.; Else, P.L.; Balcar, V.J. Rottlerin inhibits (Na+, K+)-ATPase activity in brain tissue and alters D-aspartate dependent redistribution of glutamate transporter GLAST in cultured astrocytes (2009), Neurochem. Res., 34, 1767-1774.
[Ogawa 2009] Ogawa, H.; Shinoda, T.; Cornelius, F.; Toyoshima, C. Crystal structure of the sodium-potassium pump (Na+,K+-ATPase) with bound potassium and ouabain (2009), Proc. Natl. Acad. Sci. USA, 106, 13742-13747.
[Homareda 2010] Homareda, H. Properties of silkworm Na+/K+-ATPase (2010), J. Biochem., 148, 623-630.
[Galarza-Munoz 2011] Galarza-Munoz, G.; Soto-Morales, S.I.; Holmgren, M.; Rosenthal, J.J. Physiological adaptation of an Antarctic Na+/K+-ATPase to the cold (2011), J. Exp. Biol., 214, 2164-2174.
[Yatime 2011] Yatime, L.; Laursen, M.; Morth, J.P.; Esmann, M.; Nissen, P.; Fedosova, N.U. Structural insights into the high affinity binding of cardiotonic steroids to the Na+,K+-ATPase (2011), J. Struct. Biol., 174, 296-306.
[Panin 2014] Panin, L.; Mokrushnikov, P. The action of androgens on Na+,K+-ATPase activity of erythrocyte membranes (2014), Biophysics, 59, 98-104.
[Armesto 2015] Armesto, P.; Infante, C.; Cousin, X.; Ponce, M.; Manchado, M. Molecular and functional characterization of seven Na+/K+-ATPase beta subunit paralogs in Senegalese sole (Solea senegalensis Kaup, 1858) (2015), Comp. Biochem. Physiol. B, 182, 14-26.
[Langenbacher 2012] Langenbacher, A.; Huang, J.; Chen, Y.; Chen, J. Sodium pump activity in the yolk syncytial layer regulates zebrafish heart tube morphogenesis (2012), Dev. Biol., 362, 263-270.
[Holm 2015] Holm, R.; Einholm, A.P.; Andersen, J.P.; Vilsen, B. Rescue of Na+ affinity in aspartate 928 mutants of Na+,K+-ATPase by secondary mutation of glutamate 314 (2015), J. Biol. Chem., 290, 9801-9811.
[Galva 2012] Galva, C.; Artigas, P.; Gatto, C. Nuclear Na+/K+-ATPase plays an active role in nucleoplasmic Ca2+ homeostasis (2012), J. Cell Sci., 125, 6137-6147.
[Doganli 2012] Doganli, C.; Kjaer-Sorensen, K.; Knoeckel, C.; Beck, H.C.; Nyengaard, J.R.; Honore, B.; Nissen, P.; Ribera, A.; Oxvig, C.; Lykke-Hartmann, K. The alpha2Na+/K+-ATPase is critical for skeletal and heart muscle function in zebrafish (2012), J. Cell Sci., 125, 6166-6175.
[Petrovic 2013] Petrovic, V.; Colovic, M.; Krstic, D.; Vujacic, A.; Petrovic, S.; Joksic, G.; Bugarcic, A.; Vasic, V. In vitro effects of some gold complexes on Na+/K+ ATPase activity and cell proliferation (2013), J. Inorg. Biochem., 124, 35-41.
[Franca 2013] Franca, J.L.; Pinto, M.R.; Lucena, M.N.; Garcon, D.P.; Valenti, W.C.; McNamara, J.C.; Leone, F.A. Subcellular localization and kinetic characterization of a gill (Na+, K+)-ATPase from the giant freshwater prawn Macrobrachium rosenbergii (2013), J. Membr. Biol., 246, 529-543.
[Leone 2015] Leone, F.A.; Lucena, M.N.; Rezende, L.A.; Garcon, D.P.; Pinto, M.R.; Mantelatto, F.L.; McNamara, J.C. A kinetic characterization of (Na+, K+)-ATPase activity in the gills of the pelagic seabob shrimp Xiphopenaeus kroyeri (Decapoda, Penaeidae) (2015), J. Membr. Biol., 248, 257-272.
[Berret 2013] Berret, E.; Nehme, B.; Henry, M.; Toth, K.; Drolet, G.; Mouginot, D. Regulation of central Na+ detection requires the cooperative action of the NaX channel and alpha1 isoform of Na+/K+-ATPase in the Na+-sensor neuronal population (2013), J. Neurosci., 33, 3067-3078.
[Sibarov 2012] Sibarov, D.A.; Bolshakov, A.E.; Abushik, P.A.; Krivoi, I.I.; Antonov, S.M. Na+,K+-ATPase functionally interacts with the plasma membrane Na+,Ca2+ exchanger to prevent Ca2+ overload and neuronal apoptosis in excitotoxic stress (2012), J. Pharmacol. Exp. Ther., 343, 596-607.
[Qiang 2013] Qiang, J.; Wang, H.; Kpundeh, M.; He, J.; Xu, P. Effect of water temperature, salinity, and their interaction on growth, plasma osmolality, and gill Na+, K+-ATPase activity in juvenile GIFT tilapia Oreochromis niloticus (L.) (2013), J. Therm. Biol., 38, 331-338.
[Yang 2014] Yang, P.; Cartwright, C.; Efuet, E.; Hamilton, S.R.; Wistuba, I.I.; Menter, D.; Addington, C.; Shureiqi, I.; Newman, R.A. Cellular location and expression of Na+, K+ -ATPase alpha subunits affect the anti-proliferative activity of oleandrin (2014), Mol. Carcinog., 53, 253-263.
[Kanai 2013] Kanai, R.; Ogawa, H.; Vilsen, B.; Cornelius, F.; Toyoshima, C. Crystal structure of a Na+-bound Na+,K+-ATPase preceding the E1P state (2013), Nature, 502, 201-206.
[Scherzer 2015] Scherzer, P.; Gal-Moscovici, A.; Sheikh-Hamad, D.; Popovtzer, M.M. Sodium-pump gene-expression, protein abundance and enzyme activity in isolated nephron segments of the aging rat kidney (2015), Physiol. Rep., 3, e12369.
[Ching 2015] Ching, B.; Woo, J.M.; Hiong, K.C.; Boo, M.V.; Choo, C.Y.; Wong, W.P.; Chew, S.F.; Ip, Y.K. Na+/K+-ATPase alpha-subunit (Nkaalpha) isoforms and their mRNA expression levels, overall Nkaalpha protein abundance, and kinetic properties of Nka in the skeletal muscle and three electric organs of the electric eel, Electrophorus electricus (2015), PLoS ONE, 10, e0118352.
[Oliveira 2015] Oliveira, T.N.; Possidonio, A.C.; Soares, C.P.; Ayres, R.; Costa, M.L.; Quintas, L.E.; Mermelstein, C. The role of Na+/K+-ATPase during chick skeletal myogenesis (2015), PLoS ONE, 10, e0120940.
[Chen 2013] Chen, X.L.; Wee, N.L.; Hiong, K.C.; Ong, J.L.; Chng, Y.R.; Ching, B.; Wong, W.P.; Chew, S.F.; Ip, Y.K. Properties and expression of Na+/K+-ATPase alpha-subunit isoforms in the brain of the swamp eel, Monopterus albus, which has unusually high brain ammonia tolerance (2013), PLoS ONE, 8, e84298.
[Booth 2014] Booth, A.E.; Tarafder, A.K.; Hume, A.N.; Recchi, C.; Seabra, M.C. A role for Na+,K+-ATPase alpha1 in regulating Rab27a localisation on melanosomes (2014), PLoS ONE, 9, e102851.
[Roy 2013] Roy, M.; Sivan-Loukianova, E.; Eberl, D.F. Cell-type-specific roles of Na+/K+ ATPase subunits in Drosophila auditory mechanosensation (2013), Proc. Natl. Acad. Sci. USA, 110, 181-186.
[Laursen 2015] Laursen, M.; Gregersen, J.L.; Yatime, L.; Nissen, P.; Fedosova, N.U. Structures and characterization of digoxin- and bufalin-bound Na+,K+-ATPase compared with the ouabain-bound complex (2015), Proc. Natl. Acad. Sci. USA, 112, 1755-1760.
[Thundathil 2012] Thundathil, J.C.; Rajamanickam, G.D.; Kastelic, J.P.; Newton, L.D. The effects of increased testicular temperature on testis-specific isoform of Na+/K+ -ATPase in sperm and its role in spermatogenesis and sperm function (2012), Reprod. Domest. Anim., 47 Suppl 4, 170-177.
[Hickey 2012] Hickey, K.D.; Buhr, M.M. Characterization of Na+K+-ATPase in bovine sperm (2012), Theriogenology, 77, 1369-1380.
[Gregersen 2016] Gregersen, J.; Mattle, D.; Fedosova, N.; Nissen, P.; Reinhard, L. Isolation, crystallization and crystal structure determination of bovine kidney Na+,K+-ATPase (2016), Acta Crystallogr. Sect. F, 72, 282-287 .
[Wu 2018] Wu, Q.; Chen, P.; Tu, G.; Li, M.; Pan, B.; Guo, Y.; Zhai, J.; Fu, H. Synthesis and evaluation of panaxatriol derivatives as Na+, K+-ATPase inhibitors (2018), Bioorg. Med. Chem. Lett., 28, 2885-2889 .
[Fabri 2019] Fabri, L.M.; Lucena, M.N.; Garcon, D.P.; Moraes, C.M.; McNamara, J.C.; Leone, F.A. Kinetic characterization of the gill (Na+, K+)-ATPase in a hololimnetic population of the diadromous Amazon River shrimp Macrobrachium amazonicum (Decapoda, Palaemonidae) (2019), Comp. Biochem. Physiol. B, 227, 64-74 .
[Farias 2017] Farias, D.L.; Lucena, M.N.; Garcon, D.P.; Mantelatto, F.L.; McNamara, J.C.; Leone, F.A. A kinetic characterization of the gill (Na+, K+)-ATPase from the semi-terrestrial mangrove crab Cardisoma guanhumi Latreille, 1825 (Decapoda, Brachyura) (2017), J. Membr. Biol., 250, 517-534 .
[Lucena 2017] Lucena, M.N.; Garcon, D.P.; Fontes, C.F.; McNamara, J.C.; Leone, F.A. Polyamines regulate phosphorylation-dephosphorylation kinetics in a crustacean gill (Na+, K+)-ATPase (2017), Mol. Cell. Biochem., 429, 187-198 .
[Ramalho 2018] Ramalho, J.B.; Izaguirry, A.P.; Soares, M.B.; Spiazzi, C.C.; Pavin, N.F.; Affeldt, R.F.; Luedtke, D.S.; Pinton, S.; Santos, F.W.; Prigol, M. Selenofuranoside improves long-term memory deficits in rats after exposure to monosodium glutamate Involvement of Na+, K+-ATPase activity (2018), Physiol. Behav., 184, 27-33 .